An enzyme

Reaction
  L-erythro-3-hydroxy-aspartate = glycine + glyoxylate

Reactions in KEGG
  erythro-3-Hydroxy-Ls-aspartate <=> Glycine + Glyoxylate (R00478)

Substrates
  L-erythro-3-hydroxy-aspartate

Products
  glycine; glyoxylate

Name of this enzyme: L-erythro-3-hydroxyaspartate aldolase
EC 4.1.3.14
Class: Lyases > Carbon-carbon lyases > Oxo-acid-lyases
Systematic name: L-erythro-3-hydroxy-aspartate glyoxylate-lyase (glycine-forming)
Also called: L-erythro-beta-hydroxyaspartate aldolase; L-erythro-beta-hydroxyaspartate glycine-lyase; erythro-3-hydroxy-Ls-aspartate glyoxylate-lyase

Comment
  A pyridoxal-phosphate protein. The enzyme, purified from the bacterium Paracoccus denitrificans NCIMB 8944, is strictly specific for the L-erythro stereoisomer of 3-hydroxyaspartate. Different from EC 4.1.3.41, erythro-3-hydroxy-D-aspartate aldolase. Requires a divalent cation.

History
  EC 4.1.3.14 created 1972, modified 2011

References
  GIBBS RG and MORRIS JG. ASSAY AND PROPERTIES OF BETA-HYDROXYASPARTATE ALDOLASE FROM MICROCOCCUS DENITRIFICANS. Biochim Biophys Acta 85:501-3 (1964) PMID:14194868
